Pacs2 (MGI:MGI:1924399)
GO-CAM causal activity model. Organism: Mus musculus.

Annotated activities:
- Pacs2 acts causally upstream of or within protein localization to phagophore assembly site [sequence orthology: GO_REF:0000008]
- Pacs2 acts causally upstream of or within autophagosome assembly [sequence orthology: GO_REF:0000008]